Pdxdc1: innate immunity interactions
Curated in InnateDB. Organism: Mus musculus.

Eed interacts with Pdxdc1 (physical association). coimmunoprecipitation, stem cell, embryo, PMID 24457600; affinity chromatography technology, PMID 24457600